Reaction: naringenin,[reduced NADPH---hemoprotein reductase]:oxygen oxidoreductase (apigenin-forming)
KEGG reaction R12278

Equation
Naringenin + [Reduced NADPH---hemoprotein reductase] + Oxygen <=> Apigenin + [Oxidized NADPH---hemoprotein reductase] + 2 H2O

Compounds
* H2O (C00001, H2O)
* Oxygen (C00007, O2)
* Naringenin (C00509, C15H12O5)
* Apigenin (C01477, C15H10O5)
* [Reduced NADPH---hemoprotein reductase] (C03024)
* [Oxidized NADPH---hemoprotein reductase] (C03161)

Substrate-product pairs
* Naringenin / Apigenin (RC00717)

Pathways
* Flavonoid biosynthesis (map00941)
* Isoflavonoid biosynthesis (map00943)
* Metabolic pathways (map01100)
* Biosynthesis of secondary metabolites (map01110)

Enzymes
* flavone synthase II (EC 1.14.19.76)

Orthologs
* flavone synthase II (CYP93B2_16, K23179)
* flavone synthase II (CYP93G1, K23180)
